Organism: Lavandula x intermedia (Lavandin) (Lavandula angustifolia x Lavandula latifolia)

Member: Borneol dehydrogenase, mitochondrial, gene BDH, UniProt K4N0V2, EC 1.1.1.-
  borneol + NAD(+) => camphor + NADH + H(+) [RHEA:68828] PMID:23058847
  Location: Mitochondrion
  Function: Involved in the biosynthesis of monoterpenes natural products related to camphor (PubMed:23058847). Catalyzes the conversion of borneol into camphor (PubMed:23058847).
  Evidence for the pathway: experimental (PMID:23058847)

Pathway: terpenoid biosynthesis (secondary metabolite biosynthesis) in Lavandula x intermedia (Lavandin) (Lavandula angustifolia x Lavandula latifolia).
